LINC00519 (Homo sapiens): relations recorded in Comparative Toxicogenomics Database

LINC00519 is affected by aflatoxin B1 [PMID 30157460]; benzo[a]pyrene [PMID 32234424].